Organism: Rattus norvegicus
Source: CORUM 5.0

Subunits:
Gabra6
Gabrb3
Gabrd

Complex: Gabra6-Gabrb3-Gabrd complex